ICI 199441
Homo sapiens, Comparative Toxicogenomics Database, MeSH C058468

ICI 199441 results in decreased activity of protein:
- CYP2D6 (PMID 15863335)

Interactions in context:
- ICI 199441 analog binds to and results in increased activity of OPRK1 protein (PMID 15863335)
- ICI 199441 binds to and results in increased activity of OPRK1 protein (PMID 15863335)
